Organism: Homo sapiens
Source: HPA subcellular, main location

Members (144):
- ABRAXAS1, ACD, ALX1, AMER1, AMER3, ARHGAP35, ARHGEF19, ARMT1, ATMIN, ATRX, BABAM1, BHLHE40, C11orf54, C4orf54, C8orf58, CAND2, CCDC188, CENPB, CENPI, CENPT, CLIC3, CLMN, CNOT7, COIL, DDX20, DHX35, DIPK1B, DLX6, DPH7, DTWD2, EBLN2, EFCAB5, ELF4, ESRP1, EXOSC1, FANCL, FBXL3, FBXO48, FERRY3, FLI1, FLYWCH1, FOXF2, GATA4, HDC, HES6, HEY2, HOPX, HOXA4, HOXC10, INTS7
- KDM5A, KLHL17, LACTBL1, LRRC41, LYRM4, MAML2, MCIDAS, MEAF6, MED14, MED19, MED7, MKNK2, MSANTD2, MSH3, NFATC1, NFIL3, NHLH2, NKX2-4, NOCT, NOP10, NR1D1, NR2E1, NUDT21, NUP210L, NUTM2A, NUTM2B, NUTM2D, NUTM2E, NUTM2F, NUTM2G, PARP11, PGP, PHTF1, PLAGL1, PLXDC2, PML, PMS1, POU6F1, PPM1M, PPWD1, PRDM15, PRDM8, PRPF40B, PSMG2, RAD51B, RASL11A, RASL11B, RERE, RIBC1, RORC
- SAP25, SBF1, SCRT1, SERF1A, SFT2D1, SH3BGRL3, SHCBP1, SIRPB2, SKIDA1, SLC27A6, SMS, SP100, SPATA31H1, STK4, TBC1D10C, THRB, TIGD2, TINF2, TLE2, TOE1, TP53BP1, TRMT11, TSACC, TTC9, UBAP1L, UBE2O, UIMC1, UNC80, VIRMA, WDR76, WRAP53, XPA, ZBTB4, ZCCHC12, ZFAT, ZIC2, ZNF221, ZNF226, ZNF234, ZNF239, ZNF433, ZNF511, ZNF514, ZNF778

Category: Nuclear bodies